Pathway figure: Contribution of NOTCH signaling pathway along with TNFA in the intestinal inflammation of ulcerative colitis
Paper: Contribution of NOTCH signaling pathway along with TNF-α in the intestinal inflammation of ulcerative colitis . Mahsa Ghorbaninejad, et al. Gastroenterol Hepatol Bed Bench. 2019;12(Suppl1):S80-S86. PMC7011072, F4
Candidate Homo sapiens genes, from OCR of the figure and alias matching: CXCL1, CXCL2, CXCL10, CXCL9, CXCL6, CXCL11, CXCL5, CXCL14, CXCL3, CXCL8, PF4, PPBP, CXCL12, CXCL13, NBN

Caption: The crucial role of inflammatory cytokine, TNF-α, and NOTCH signaling pathway in inflammatory bowel disease (IBD); A) Regulation of epithelial cell death in the intestine by TNF-α; Increased TNF-α levels can trigger epithelial cell death in the intestine, which potentially leads to barrier defects and invasion of harmful pathogens. Together, this may trigger the intestinal inflammation. B) The NOTCH cascade consists of NOTCH and NOTCH ligands, as well as intracellular proteins transferring the NOTCH signal to nucleus of the cells
